MNXR163052: Transport of TrpGlnGln, Extracellular

Reaction: PMF [side 1] + Trp-Gln-Gln [side 1] = PMF [side 2] + Trp-Gln-Gln [side 2]
Mass and charge balanced. Transport between compartments.
Compounds:
- PMF (MNXM01; mnx:PMF), H, charge 1, SMILES [H+]
- Trp-Gln-Gln (MNXM1127185; chebi:164604), C21H28N6O6, charge 0, SMILES NC(=O)CC[C@H](NC(=O)[C@H](CCC(N)=O)NC(=O)[C@@H](N)CC1=CNC2=C1C=CC=C2)C(=O)O

The same reaction in each source database:
- BiGG TRPGLNGLNt (Transport of TrpGlnGln, Extracellular): H+ [cytosol] + Tryptophanyl-Glutaminyl-Glutamine [cytosol] = H+ [extracellular] + Tryptophanyl-Glutaminyl-Glutamine [extracellular]
- VMH TRPGLNGLNt: h [extracellular] + Tryptophanyl-Glutaminyl-Glutamine [extracellular] => h [cytosol] + Tryptophanyl-Glutaminyl-Glutamine [cytosol]
